Curated chemical-gene interactions, Comparative Toxicogenomics Database
Organism: Rattus norvegicus

The compound results in decreased expression of mRNA:
- Acta2, Col1a1, Ptgs2, Tgfb1 (PMID 19201774)
- Ptges (PMID 16273290)

The compound results in decreased expression of protein:
- Ptgs2, Tnf (PMID 17908994)
- Acta2 (PMID 19201774)
- Fos (PMID 18988310)
- Ren (PMID 10742298)

The compound results in increased activity of protein:
- Lct, Si (PMID 18604318)
- Mpo (PMID 15309881)

The compound affects the expression of mRNA:
- Acan (PMID 16273290)
- Ngf (PMID 19129380)

The compound affects the expression of protein:
- Fos (PMID 19463908)

The compound results in increased expression of protein:
- Hmox1 (PMID 19356721)

The compound affects the secretion of protein:
- Il1b (PMID 19129380)

The compound results in decreased expression of mRNA alternative form:
- Ptgs1 (PMID 11375891)

The compound results in decreased activity of protein:
- Ptgs2 (PMID 12727271)

Interactions in context:
- the compound promotes the reaction [Carbon Tetrachloride results in increased expression of ACTA2 protein] (PMID 16420518)
- [the compound co-treated with sulindac sulfone] results in decreased expression of AKT1 protein (PMID 17908994)
- [the compound co-treated with sulindac sulfone] results in decreased expression of AKT1 protein modified form (PMID 17908994)
- the compound inhibits the reaction [PDGFA results in increased phosphorylation of and results in increased activity of AKT1 protein] (PMID 19201774)
- the compound inhibits the reaction [Gentamicins results in decreased expression of ALB protein] (PMID 31628940)
- [the compound co-treated with sulindac sulfone] results in decreased expression of AR protein (PMID 17908994)
- BAK1 results in decreased susceptibility to the compound (PMID 18349538)
- the compound inhibits the reaction [aristolochic acid I results in increased cleavage of CASP3 protein] (PMID 36863539)
- the compound inhibits the reaction [Freund's Adjuvant results in increased activity of CASP3 protein] (PMID 24932515)
- the compound inhibits the reaction [Gentamicins results in increased expression of CASP3 protein] (PMID 31628940)
- the compound inhibits the reaction [Dietary Fats results in increased expression of CCL2 mRNA] (PMID 20039930)
- the compound inhibits the reaction [Dietary Fats results in increased expression of CCL2 protein] (PMID 20039930)
- [the compound co-treated with sulindac sulfone] results in decreased expression of CCND1 protein (PMID 17908994)
- the compound inhibits the reaction [Puromycin Aminonucleoside results in decreased expression of CD2AP mRNA] (PMID 19194550)
- the compound inhibits the reaction [Dietary Fats results in decreased expression of CEBPA mRNA] (PMID 19247274)
- the compound promotes the reaction [Carbon Tetrachloride results in increased expression of COL1A1 mRNA] (PMID 16420518)
- the compound promotes the reaction [Carbon Tetrachloride results in increased expression of CRYAB mRNA] (PMID 16420518)
- the compound inhibits the reaction [Cyclosporine results in increased expression of EDNRA protein] (PMID 25656942)
- the compound inhibits the reaction [BQ 788 results in decreased expression of EDNRB protein] (PMID 24462674)
- the compound inhibits the reaction [Cyclosporine results in decreased expression of EDNRB protein] (PMID 24462674)
- the compound inhibits the reaction [Cyclosporine results in increased expression of EDNRB protein] (PMID 25656942)
- the compound results in decreased susceptibility to [BQ 788 binds to and results in decreased activity of EDNRB protein] (PMID 24462674)
- [the compound co-treated with sulindac sulfone] results in decreased expression of EGFR protein (PMID 17908994)
- [the compound co-treated with sulindac sulfone] results in decreased expression of EGFR protein modified form (PMID 17908994)
- the compound promotes the reaction [Hydrochloric Acid results in increased expression of EGFR protein] (PMID 15309881)
- the compound inhibits the reaction [Freund's Adjuvant results in increased expression of FASLG mRNA] (PMID 24932515)
- the compound inhibits the reaction [Freund's Adjuvant results in increased expression of FSHB protein] (PMID 24932515)
- the compound inhibits the reaction [Freund's Adjuvant results in decreased expression of IL10 protein] (PMID 24932515)
- Ampicillin inhibits the reaction [the compound promotes the reaction [Trinitrobenzenesulfonic Acid results in increased expression of IL1B mRNA]] (PMID 21893697)
- Ampicillin inhibits the reaction [the compound promotes the reaction [Trinitrobenzenesulfonic Acid results in increased expression of IL1B protein]] (PMID 21893697)
- [the compound co-treated with Hydrochloric Acid] results in increased expression of IL1B protein (PMID 15309881)
- the compound promotes the reaction [Trinitrobenzenesulfonic Acid results in increased expression of IL1B mRNA] (PMID 21893697)
- the compound promotes the reaction [Trinitrobenzenesulfonic Acid results in increased expression of IL1B protein] (PMID 21893697)
- the compound inhibits the reaction [BQ 788 results in increased expression of IL2 protein] (PMID 24462674)
- the compound inhibits the reaction [Cyclosporine results in increased expression of IL2 protein] (PMID 24462674)
- the compound inhibits the reaction [Dietary Fats results in increased expression of INS1] (PMID 20039930)
- the compound inhibits the reaction [Dietary Fats results in increased expression of INS1 protein] (PMID 19247274)
- the compound inhibits the reaction [Freund's Adjuvant results in increased expression of LHB protein] (PMID 24932515)
- the compound inhibits the reaction [Acetic Acid results in increased activity of MAPK1] (PMID 11891194)
- the compound inhibits the reaction [Pilocarpine results in increased phosphorylation of MAPK1 protein] (PMID 18988310)
- the compound inhibits the reaction [Pilocarpine results in increased phosphorylation of MAPK3 protein] (PMID 18988310)
- the compound inhibits the reaction [Acetic Acid results in increased expression of MET mRNA] (PMID 11891194)
- the compound inhibits the reaction [Acetic Acid results in increased expression of MET protein] (PMID 11891194)
- the compound promotes the reaction [Carbon Tetrachloride results in increased expression of MMP2 mRNA] (PMID 16420518)
- the compound promotes the reaction [Carbon Tetrachloride results in increased expression of MMP9 mRNA] (PMID 16420518)
- the compound inhibits the reaction [Freund's Adjuvant results in increased activity of MPO protein] (PMID 24932515)
- the compound inhibits the reaction [Gentamicins results in increased expression of MPO protein] (PMID 31628940)
- the compound promotes the reaction [Trinitrobenzenesulfonic Acid results in increased activity of MPO protein] (PMID 21893697)
- Ampicillin inhibits the reaction [the compound promotes the reaction [Trinitrobenzenesulfonic Acid results in increased expression of NOS2 mRNA]] (PMID 21893697)
- the compound inhibits the reaction [Freund's Adjuvant results in increased expression of NOS2 protein] (PMID 24932515)
- the compound promotes the reaction [Trinitrobenzenesulfonic Acid results in increased expression of NOS2 mRNA] (PMID 21893697)
- the compound inhibits the reaction [Lead results in increased expression of NOX1 mRNA] (PMID 25596430)
- the compound inhibits the reaction [Mercuric Chloride results in increased expression of NOX1 mRNA] (PMID 23415682)
- the compound inhibits the reaction [Puromycin Aminonucleoside results in decreased expression of NPHS1 mRNA] (PMID 19194550)
- the compound affects the localization of and results in increased activity of NR3C1 protein (PMID 15700047)
- the compound inhibits the reaction [Docetaxel results in increased expression of POMC mRNA] (PMID 22902858)
- the compound inhibits the reaction [Dietary Fats results in decreased expression of PPARG mRNA] (PMID 19247274)
- the compound inhibits the reaction [Heymann Nephritis Antigenic Complex results in increased expression of PTGER3 mRNA] (PMID 14636300)
- [the compound co-treated with Heymann Nephritis Antigenic Complex] affects the expression of PTGER4 mRNA (PMID 14636300)
- Ampicillin inhibits the reaction [the compound promotes the reaction [Trinitrobenzenesulfonic Acid results in increased expression of PTGS2 mRNA]] (PMID 21893697)
- [the compound co-treated with sulindac sulfone] results in decreased expression of PTGS2 protein (PMID 17908994)
- the compound inhibits the reaction [BQ 788 results in decreased expression of PTGS2 protein] (PMID 24462674)
- the compound inhibits the reaction [Cyclosporine results in decreased expression of PTGS2 protein] (PMID 24462674)
- the compound inhibits the reaction [Dietary Fats results in increased expression of PTGS2] (PMID 20039930)
- the compound inhibits the reaction [Dietary Fats results in increased expression of PTGS2 mRNA] (PMID 19247274)
- the compound inhibits the reaction [Freund's Adjuvant results in increased expression of PTGS2 protein] (PMID 24932515)
- the compound inhibits the reaction [Gentamicins results in increased expression of PTGS2 protein] (PMID 31628940)
- the compound inhibits the reaction [PTGS2 protein affects the abundance of lipoxin A4] (PMID 15326064)
- the compound inhibits the reaction [Puromycin Aminonucleoside results in increased expression of PTGS2 mRNA] (PMID 19194550)
- the compound promotes the reaction [sulindac sulfone results in decreased expression of PTGS2 protein] (PMID 17908994)
- the compound promotes the reaction [Trinitrobenzenesulfonic Acid results in increased expression of PTGS2 mRNA] (PMID 21893697)
- the compound inhibits the reaction [Gentamicins results in increased expression of RELA protein] (PMID 31628940)
- the compound promotes the reaction [Carbon Tetrachloride results in increased expression of SERPINH1 mRNA] (PMID 16420518)
- the compound inhibits the reaction [cobaltous chloride results in increased expression of SPP1 protein] (PMID 19356721)
- the compound inhibits the reaction [Freund's Adjuvant results in decreased expression of STAR mRNA] (PMID 24932515)
- the compound promotes the reaction [Hydrochloric Acid results in increased expression of TGFA protein] (PMID 15309881)
- the compound inhibits the reaction [Cyclosporine results in increased expression of TGFB1 protein] (PMID 24462674)
- the compound inhibits the reaction [Puromycin Aminonucleoside results in increased expression of TGFB1 mRNA] (PMID 19194550)
- [Carbon Tetrachloride co-treated with the compound] results in increased expression of TIMP2 mRNA (PMID 16420518)
- Ampicillin inhibits the reaction [the compound promotes the reaction [Trinitrobenzenesulfonic Acid results in increased expression of TNF mRNA]] (PMID 21893697)
- Ampicillin inhibits the reaction [the compound promotes the reaction [Trinitrobenzenesulfonic Acid results in increased expression of TNF protein]] (PMID 21893697)
- the compound inhibits the reaction [Dietary Fats results in increased expression of TNF mRNA] (PMID 19247274, 20039930)
- the compound inhibits the reaction [Dietary Fats results in increased expression of TNF protein] (PMID 20039930)
- the compound inhibits the reaction [Freund's Adjuvant results in increased expression of TNF protein] (PMID 24932515)
- the compound inhibits the reaction [Gentamicins results in increased expression of TNF protein] (PMID 31628940)
- the compound promotes the reaction [sulindac sulfone results in decreased expression of TNF protein] (PMID 17908994)
- the compound promotes the reaction [Trinitrobenzenesulfonic Acid results in increased expression of TNF mRNA] (PMID 21893697)
- the compound promotes the reaction [Trinitrobenzenesulfonic Acid results in increased expression of TNF protein] (PMID 21893697)
- the compound inhibits the reaction [Gentamicins results in increased expression of TP53 protein] (PMID 31628940)
- Ampicillin inhibits the reaction [the compound promotes the reaction [Trinitrobenzenesulfonic Acid results in increased expression of VEGFA mRNA]] (PMID 21893697)
- the compound promotes the reaction [Trinitrobenzenesulfonic Acid results in increased expression of VEGFA mRNA] (PMID 21893697)

Effects on cell and tissue processes:
- the compound affects apoptotic process, in Blood, Lymphocytes (PMID 19187645)
- the compound inhibits the reaction [aristolochic acid I results in increased apoptotic process], in Kidney Tubules, Proximal, Cell Line (PMID 36863539)
- the compound results in decreased apoptotic process, in Myocardium, Cells (PMID 19187645)
- the compound results in increased apoptotic process, in Hepatic Stellate Cells (PMID 19201774)
- the compound affects ATP metabolic process, in Heart, Mitochondria (PMID 34668290)
- the compound results in increased calcium-mediated signaling, in Muscle, Smooth, Vascular, Cells (PMID 12076251)
- the compound inhibits the reaction [ferrous sulfate results in increased cell death], in PC12 Cells (PMID 28583816)
- the compound inhibits the reaction [Acetic Acid results in increased cell population proliferation], in Esophagus (PMID 11891194)
- the compound results in decreased cell population proliferation, in Myocytes, Cardiac (PMID 17646679)
- the compound inhibits the reaction [aristolochic acid I results in decreased cellular metabolic process], in Kidney Tubules, Proximal, Cell Line (PMID 36863539)
- the compound results in decreased cellular metabolic process, in Microglia, Cell Line, Transformed (PMID 32464120)
- the compound results in decreased cellular metabolic process, in Myocytes, Cardiac, Cells, Cultured (PMID 34715756)
- Gallic Acid inhibits the reaction [the compound results in decreased cellular metabolic process], in Myocytes, Cardiac, Cells, Cultured (PMID 34715756)
- [the compound affects corticosterone secretion] which affects the secretion of Corticosterone, in Serum (PMID 19129380)
- the compound inhibits the reaction [BQ 788 affects creatinine metabolic process], in Serum (PMID 24462674)
- the compound inhibits the reaction [Cyclosporine affects creatinine metabolic process], in Serum (PMID 24462674)
- the compound inhibits the reaction [Gentamicins affects creatinine metabolic process], in Urine (PMID 31628940)
- the compound inhibits the reaction [Gentamicins affects creatinine metabolic process], in Serum (PMID 31628940)
- the compound affects cyclooxygenase pathway, in Kidney (PMID 24462674)
- the compound results in decreased cysteine-type endopeptidase activity, in Microglia, Cell Line, Transformed (PMID 32464120)
- the compound results in decreased cytochrome-c oxidase activity, in Heart, Mitochondria (PMID 34668290)
- the compound inhibits the reaction [S100B protein promotes the reaction [[Thioacetamide results in increased positive regulation of protein localization to nucleus] which results in decreased cytoplasmic sequestering of NF-kappaB]], in Astrocytes (PMID 34792689)
- the compound affects endothelin receptor signaling pathway, in Kidney (PMID 24462674)
- the compound inhibits the reaction [Gentamicins results in decreased glutathione biosynthetic process], in Kidney (PMID 31628940)
- the compound inhibits the reaction [[Gentamicins results in decreased glutathione biosynthetic process] which results in decreased abundance of Glutathione], in Kidney (PMID 31628940)
- the compound inhibits the reaction [BQ 788 affects inflammatory response], in Kidney (PMID 24462674)
- the compound inhibits the reaction [Cyclosporine affects inflammatory response], in Kidney (PMID 24462674)
- the compound inhibits the reaction [Gentamicins results in increased lactate dehydrogenase activity], in Serum (PMID 31628940)
- the compound inhibits the reaction [Lipopolysaccharides results in increased leukocyte chemotaxis], in Peritoneum (PMID 18823975)
- the compound inhibits the reaction [N-Formylmethionine Leucyl-Phenylalanine results in increased leukocyte chemotaxis] (PMID 18823975)
- the compound affects leukotriene transport, in Microglia, Cell Line, Transformed (PMID 32464120)
- [the compound affects leukotriene transport] which results in increased secretion of cysteinyl-leukotriene, in Microglia, Cell Line, Transformed (PMID 32464120)
- the compound affects lipid catabolic process, in Heart (PMID 34668290)
- [the compound affects lipid catabolic process] which results in increased abundance of Malondialdehyde, in Heart (PMID 34668290)
- the compound results in increased lipid oxidation, in Myocytes, Cardiac, Cells, Cultured, Mitochondria (PMID 34715756)
- [the compound results in increased lipid oxidation] which results in increased abundance of Malondialdehyde, in Myocytes, Cardiac, Cells, Cultured, Mitochondria (PMID 34715756)
- Gallic Acid inhibits the reaction [[the compound results in increased lipid oxidation] which results in increased abundance of Malondialdehyde], in Myocytes, Cardiac, Cells, Cultured, Mitochondria (PMID 34715756)
- the compound inhibits the reaction [Lead results in increased NAD(P)H oxidase H2O2-forming activity], in Aorta, Myocytes, Smooth Muscle, Cells, Cultured (PMID 25596430)
- the compound inhibits the reaction [Freund's Adjuvant results in increased nitric oxide biosynthetic process], in Testis (PMID 24932515)
- the compound inhibits the reaction [Gentamicins results in increased nitric oxide biosynthetic process], in Kidney (PMID 31628940)
- the compound inhibits the reaction [BQ 788 affects positive regulation of interleukin-2 production], in Kidney (PMID 24462674)
- the compound inhibits the reaction [Cyclosporine affects positive regulation of interleukin-2 production], in Kidney (PMID 24462674)
- the compound inhibits the reaction [S100B protein promotes the reaction [Thioacetamide results in increased positive regulation of NAD(P)H oxidase activity]], in Astrocytes (PMID 34792689)
- the compound inhibits the reaction [S100B protein promotes the reaction [Thioacetamide results in increased positive regulation of protein localization to nucleus]], in Astrocytes (PMID 34792689)
- the compound inhibits the reaction [Cyclosporine affects positive regulation of transforming growth factor beta1 production], in Kidney (PMID 24462674)
- [the compound affects prostaglandin metabolic process] which affects the secretion of Dinoprostone, in Serum (PMID 19129380)
- the compound affects prostaglandin secretion, in Microglia, Cell Line, Transformed (PMID 32464120)
- [the compound affects prostaglandin secretion] which results in decreased secretion of Dinoprostone, in Microglia, Cell Line, Transformed (PMID 32464120)
- the compound affects reactive oxygen species metabolic process, in Microglia, Cell Line, Transformed (PMID 32464120)
- the compound affects reactive oxygen species metabolic process, in Heart, Mitochondria (PMID 34668290)
- [the compound affects reactive oxygen species metabolic process] which results in increased abundance of Reactive Oxygen Species, in Microglia, Cell Line, Transformed (PMID 32464120)
- [the compound affects reactive oxygen species metabolic process] which results in increased abundance of Reactive Oxygen Species, in Heart, Mitochondria (PMID 34668290)
- the compound results in increased reactive oxygen species metabolic process, in Myocytes, Cardiac, Cells, Cultured, Mitochondria (PMID 34715756)
- [the compound results in increased reactive oxygen species metabolic process] which results in increased abundance of Reactive Oxygen Species, in Myocytes, Cardiac, Cells, Cultured, Mitochondria (PMID 34715756)
- Gallic Acid inhibits the reaction [[the compound affects reactive oxygen species metabolic process] which results in increased abundance of Reactive Oxygen Species], in Heart, Mitochondria (PMID 34668290)
- Gallic Acid inhibits the reaction [[the compound results in increased reactive oxygen species metabolic process] which results in increased abundance of Reactive Oxygen Species], in Myocytes, Cardiac, Cells, Cultured, Mitochondria (PMID 34715756)
- the compound results in increased regulation of blood pressure, in Cardiovascular System (PMID 10742298)
- [the compound results in increased regulation of blood pressure] which results in decreased abundance of 6-Ketoprostaglandin F1 alpha, in Cardiovascular System (PMID 10742298)
- [the compound results in increased regulation of blood pressure] which results in increased abundance of Arginine Vasopressin, in Cardiovascular System (PMID 10742298)
- [the compound results in increased regulation of blood pressure] which results in increased abundance of Urea, in Cardiovascular System (PMID 10742298)
- the compound affects regulation of interleukin-2-mediated signaling pathway, in Kidney (PMID 24462674)
- the compound affects regulation of mitochondrial membrane potential, in Heart, Mitochondria (PMID 34668290)
- the compound affects regulation of mitochondrial membrane potential, in Myocytes, Cardiac, Cells, Cultured, Mitochondria (PMID 34715756)
- Cyclosporine inhibits the reaction [the compound affects regulation of mitochondrial membrane potential], in Heart, Mitochondria (PMID 34668290)
- Gallic Acid inhibits the reaction [the compound affects regulation of mitochondrial membrane potential], in Myocytes, Cardiac, Cells, Cultured, Mitochondria (PMID 34715756)
- the compound affects regulation of transforming growth factor beta receptor signaling pathway, in Kidney (PMID 24462674)
- the compound affects response to xenobiotic stimulus, in Microsomes, Liver (PMID 39643151)
- [the compound affects response to xenobiotic stimulus] which affects the metabolism of Rivaroxaban, in Microsomes, Liver (PMID 39643151)
- the compound inhibits the reaction [Freund's Adjuvant results in decreased spermatogenesis], in Testis, Seminiferous Tubules (PMID 24932515)
- the compound results in decreased succinate dehydrogenase activity, in Heart, Mitochondria (PMID 34668290)
- the compound results in decreased succinate dehydrogenase activity, in Myocytes, Cardiac, Cells, Cultured, Mitochondria (PMID 34715756)
- Gallic Acid inhibits the reaction [the compound results in decreased succinate dehydrogenase activity], in Myocytes, Cardiac, Cells, Cultured, Mitochondria (PMID 34715756)
- the compound inhibits the reaction [Gentamicins results in decreased superoxide dismutase activity], in Kidney (PMID 31628940)
- the compound inhibits the reaction [BQ 788 affects urate metabolic process], in Serum (PMID 24462674)
- the compound inhibits the reaction [Cyclosporine affects urate metabolic process], in Serum (PMID 24462674)

Compound: Celecoxib (MeSH D000068579)
